Pathway figure: Transcriptome profiling reveals the developmental regulation of NaCl-treated Forcipomyia taiwana eggs
Paper: Transcriptome profiling reveals the developmental regulation of NaCl-treated Forcipomyia taiwana eggs. Mu-En Chen, et al. BMC Genomics. 2021;22:792. PMC8567638, F4

Caption: Expression patterns of genes in the melanin synthesis pathways upon salt treatment in F. taiwana eggs. The final two genes (laccase2 and DCE) in the melanin synthesis pathway are down-regulated in NaCl-treated eggs, likely explaining why such eggs remain pink (unmelanized). R: RNA-seq, Q: qRT-PCR, both are means of log2 fold difference between black and pink eggs. TH: tyrosine 3-monooxygenase; PO: phenoloxidase; DDC: Dopa decarboxylase; DCE (yellow): dopachrome conversion enzyme. NA, not significant. PO has multiple isoforms and with both up- and down-regulated isoforms, so its regulation is denoted as NA. Transcript IDs are in Additional file
